Pathway: glycolate biosynthesis
Organism: Xanthomonas campestris pv. campestris (strain 8004)

Class: Organic acid metabolism

Sub-pathway: glycolate from 2-phosphoglycolate
Step 1 of 1: Phosphoglycolate phosphatase, gene XC_1847, UniProt Q4UVL3, EC 3.1.3.18
  2-phosphoglycolate + H2O = glycolate + phosphate [RHEA:14369]
  Cofactors: Mg(2+)
  Function: Specifically catalyzes the dephosphorylation of 2-phosphoglycolate. Is involved in the dissimilation of the intracellular 2-phosphoglycolate formed during the DNA repair of 3'-phosphoglycolate ends, a major class of DNA lesions induced by oxidative stress.
  Evidence for the pathway: by sequence model
